MNXR102654: Phytoene dehydrogenase(2)

Reaction: all-trans-phytoene + NADP(+) = All-trans-Phytofluene + NADPH
Not balanced or not checked.
Compounds:
- all-trans-phytoene (MNXM1370263; chebi:8191), C40H64, charge 0, SMILES CC(C)=CCC/C(C)=C/CC/C(C)=C/CC/C(C)=C/C=C/C=C(\C)CC/C=C(\C)CC/C=C(\C)CCC=C(C)C
- NADP(+) (MNXM5; chebi:58349), C21H25N7O17P3, charge -3, SMILES NC(=O)C1=CC=C[N+]([C@@H]2O[C@H](COP(=O)([O-])OP(=O)([O-])OC[C@H]3O[C@@H](N4C=NC5=C4N=CN=C5N)[C@H](OP(=O)([O-])[O-])[C@@H]3O)[C@@H](O)[C@H]2O)=C1
- All-trans-Phytofluene (MNXM147288; biggM:phytof)
- NADPH (MNXM738702; chebi:57783), C21H26N7O17P3, charge -4, SMILES NC(=O)C1=CN([C@@H]2O[C@H](COP(=O)([O-])OP(=O)([O-])OC[C@H]3O[C@@H](N4C=NC5=C4N=CN=C5N)[C@H](OP(=O)([O-])[O-])[C@@H]3O)[C@@H](O)[C@H]2O)C=CC1

The same reaction in each source database:
- BiGG PHYTEDH2 (Phytoene dehydrogenase(2)): H+ + Nicotinamide adenine dinucleotide phosphate - reduced + All-trans-Phytofluene = Nicotinamide adenine dinucleotide phosphate + All-trans-Phytoene
